Negative regulation of the NLRP3 inflammasome by IRGM (Human)
GO-CAM causal activity model. Organism: Homo sapiens.
Gene products: IRGM, NLRP3, PYCARD, SQSTM1

Steps, upstream to downstream:
1. protein-macromolecule adaptor activity, enabled by IRGM [PMID 30612879]
   input: NLRP3 [PMID 30612879]; SQSTM1 [PMID 30612879]
   occurs in: autophagosome membrane [PMID 30612879]
   part of: negative regulation of NLRP3 inflammasome complex assembly [PMID 30612879]
   directly positively regulates (+) step 2 (SQSTM1 protein-macromolecule adaptor activity) [PMID 30612879]
2. protein-macromolecule adaptor activity, enabled by SQSTM1 [PMID 30612879]
   input: NLRP3 [PMID 30612879]
   occurs in: autophagosome [PMID 30612879]
   part of: protein targeting to vacuole involved in autophagy (part of macroautophagy (part of protein catabolic process)) [PMID 30612879]
3. protein-macromolecule adaptor activity, enabled by IRGM [PMID 30612879]
   input: NLRP3 [PMID 30612879]
   part of: negative regulation of NLRP3 inflammasome complex assembly [PMID 30612879]
   directly negatively regulates (-) step 5 (NLRP3 signaling adaptor activity) [PMID 30612879]
4. phosphatidylinositol-4-phosphate binding, enabled by NLRP3 [PMID 30487600]
   occurs in: membrane [PMID 30487600]
   part of: NLRP3 inflammasome complex assembly [PMID 30487600]
   directly positively regulates (+) step 5 (NLRP3 signaling adaptor activity) [PMID 30487600]
5. signaling adaptor activity, enabled by NLRP3 [PMID 35114687, PMID 35254907]
   input: PYCARD [PMID 21880711]
   occurs in: membrane [PMID 30487600]
   part of: NLRP3 inflammasome complex assembly [PMID 35114687, PMID 35254907]